5-(6'-triphenylphosphoniumhexyl)-5,6-dihydro-6-phenyl-3,8-phenanthridinediammine
Homo sapiens, Comparative Toxicogenomics Database, MeSH C521281

Effects on cell and tissue processes:
- [25-hydroxycholesterol results in increased detection of oxidative stress] which results in increased abundance of 5-(6'-triphenylphosphoniumhexyl)-5,6-dihydro-6-phenyl-3,8-phenanthridinediammine, in Trophoblasts, Cell Line, Transformed, Mitochondria (PMID 39197811)
- Acetylcysteine inhibits the reaction [[25-hydroxycholesterol results in increased detection of oxidative stress] which results in increased abundance of 5-(6'-triphenylphosphoniumhexyl)-5,6-dihydro-6-phenyl-3,8-phenanthridinediammine], in Trophoblasts, Cell Line, Transformed, Mitochondria (PMID 39197811)
- [[Air Pollutants results in increased abundance of Particulate Matter] which results in increased detection of oxidative stress] which results in increased abundance of 5-(6'-triphenylphosphoniumhexyl)-5,6-dihydro-6-phenyl-3,8-phenanthridinediammine, in Olfactory Mucosa, Cells, Cultured, Mitochondria (PMID 32487172)
- ATF5 protein inhibits the reaction [[[lead acetate results in increased abundance of Lead] which results in increased detection of oxidative stress] which results in increased abundance of 5-(6'-triphenylphosphoniumhexyl)-5,6-dihydro-6-phenyl-3,8-phenanthridinediammine], in Neurons, Cell Line, Tumor, Mitochondria (PMID 39547369)
- benzyloxycarbonylvalyl-alanyl-aspartyl fluoromethyl ketone inhibits the reaction [[25-hydroxycholesterol results in increased detection of oxidative stress] which results in increased abundance of 5-(6'-triphenylphosphoniumhexyl)-5,6-dihydro-6-phenyl-3,8-phenanthridinediammine], in Trophoblasts, Cell Line, Transformed, Mitochondria (PMID 39197811)
- ferrostatin-1 inhibits the reaction [[25-hydroxycholesterol results in increased detection of oxidative stress] which results in increased abundance of 5-(6'-triphenylphosphoniumhexyl)-5,6-dihydro-6-phenyl-3,8-phenanthridinediammine], in Trophoblasts, Cell Line, Transformed, Mitochondria (PMID 39197811)
- [[lead acetate results in increased abundance of Lead] which results in increased detection of oxidative stress] which results in increased abundance of 5-(6'-triphenylphosphoniumhexyl)-5,6-dihydro-6-phenyl-3,8-phenanthridinediammine, in Neurons, Cell Line, Tumor, Mitochondria (PMID 39547369)
- NPTX1 protein affects the reaction [[[Air Pollutants results in increased abundance of Particulate Matter] which results in increased detection of oxidative stress] which results in increased abundance of 5-(6'-triphenylphosphoniumhexyl)-5,6-dihydro-6-phenyl-3,8-phenanthridinediammine], in Olfactory Mucosa, Cells, Cultured, Mitochondria (PMID 32487172)
- [ovatodiolide results in increased detection of oxidative stress] which results in increased abundance of 5-(6'-triphenylphosphoniumhexyl)-5,6-dihydro-6-phenyl-3,8-phenanthridinediammine, in K562 Cells, Mitochondria (PMID 38000454)
- [ovatodiolide results in increased detection of oxidative stress] which results in increased abundance of 5-(6'-triphenylphosphoniumhexyl)-5,6-dihydro-6-phenyl-3,8-phenanthridinediammine, in Basophils, Cell Line, Tumor, Mitochondria (PMID 38000454)
